Type: synthetic organic

Targets:
A1 receptor [ADORA1] (agonist, selective; pKi 7.3; human; PMID 16518376)
A2A receptor [ADORA2A] (agonist, full agonist; pKi 5.6-6.3; human; PMID 9459566, 7775460, 16518376)
A2B receptor [ADORA2B] (agonist, full agonist, selective; pKi 4.3-4.9; human; PMID 10496952, 16518376)
A3 receptor [ADORA3] (agonist, full agonist, selective; pKi 8.7-9.2; human; PMID 9459566, 10779381, 11705449, 8126704)

Ligand: piclidenoson